tRNA Charging in Escherichia coli IAI39
Subsystem of iECIAI39_1322, a genome-scale metabolic model of Escherichia coli IAI39. It holds 22 reactions and 23 genes.

1. Alanyl-tRNA synthetase (ALATRS), EC 6.1.1.7
   L-Alanine + ATP + TRNA(Ala) => L-Alanyl-tRNA(Ala) + AMP + Diphosphate  (cytosol)
   Genes: alaS

2. Arginyl-tRNA synthetase (ARGTRS), EC 6.1.1.19
   L-Arginine + ATP + TRNA(Arg) => AMP + L-Arginyl-tRNA(Arg) + Diphosphate  (cytosol)
   Genes: argS

3. Asparaginyl-tRNA synthetase (ASNTRS), EC 6.1.1.22
   L-Asparagine + ATP + TRNA Asn => AMP + L-Asparaginyl-tRNA(Asn) + Diphosphate  (cytosol)
   Genes: asnS

4. Aspartyl-tRNA synthetase (ASPTRS), EC 6.1.1.12, 6.1.1.23
   L-Aspartate + ATP + TRNA(Asp) => AMP + L-Aspartyl-tRNA(Asp) + Diphosphate  (cytosol)
   Genes: aspS

5. Cysteinyl-tRNA synthetase (CYSTRS), EC 6.1.1.16, 6.1.1.15
   ATP + L-Cysteine + TRNA(Cys) => AMP + L-Cysteinyl-tRNA(Cys) + Diphosphate  (cytosol)
   Genes: cysS

6. Glutaminyl-tRNA synthetase (GLNTRS), EC 6.1.1.18
   ATP + L-Glutamine + TRNA(Gln) => AMP + L-Glutaminyl-tRNA(Gln) + Diphosphate  (cytosol)
   Genes: glnS

7. Glycyl-tRNA synthetase (GLYTRS), EC 6.1.1.14
   ATP + Glycine + TRNA(Gly) => AMP + Glycyl-tRNA(Gly) + Diphosphate  (cytosol)
   Genes: glyS and glyQ

8. Histidyl-tRNA synthetase (HISTRS), EC 6.1.1.21
   ATP + L-Histidine + TRNA(His) => AMP + L-Histidyl-tRNA(His) + Diphosphate  (cytosol)
   Genes: hisS

9. Isoleucyl-tRNA synthetase (ILETRS), EC 6.1.1.5
   ATP + L-Isoleucine + TRNA(Ile) => AMP + L-Isoleucyl-tRNA(Ile) + Diphosphate  (cytosol)
   Genes: ileS

10. Leucyl-tRNA synthetase (LEUTRS), EC 6.1.1.4
   ATP + L-Leucine + TRNA(Leu) => AMP + L-Leucyl-tRNA(Leu) + Diphosphate  (cytosol)
   Genes: leuS

11. Lysyl-tRNA synthetase (LYSTRS), EC 6.1.1.6
   ATP + L-Lysine + TRNA(Lys) => AMP + L-Lysine-tRNA (Lys) + Diphosphate  (cytosol)
   Genes: lysS

12. Methionyl-tRNA synthetase (METTRS), EC 6.1.1.10
   ATP + L-Methionine + TRNA(Met) => AMP + L-Methionyl-tRNA (Met) + Diphosphate  (cytosol)
   Genes: metG

13. Methionyl-tRNA formyltransferase (FMETTRS), EC 2.1.2.9
   10-Formyltetrahydrofolate + L-Methionyl-tRNA (Met) => N-Formylmethionyl-tRNA + H+ + 5,6,7,8-Tetrahydrofolate  (cytosol)
   Genes: fmt

14. Phenylalanyl-tRNA synthetase (PHETRS), EC 6.1.1.20
   ATP + L-Phenylalanine + TRNA(Phe) => AMP + L-Phenylalanyl-tRNA(Phe) + Diphosphate  (cytosol)
   Genes: pheT and pheS

15. Prolyl-tRNA synthetase (PROTRS), EC 6.1.1.15
   ATP + L-Proline + TRNA(Pro) => AMP + Diphosphate + L-Prolyl-tRNA(Pro)  (cytosol)
   Genes: proS

16. Seryl-tRNA synthetase (SERTRS), EC 6.1.1.11
   ATP + L-Serine + TRNA(Ser) => AMP + Diphosphate + L-Seryl-tRNA(Ser)  (cytosol)
   Genes: serS

17. Seryl-tRNA synthetase (selenocystein) (SERTRS2), EC 6.1.1.11
   ATP + L-Serine + TRNA(SeCys) => AMP + Diphosphate + L-Seryl-tRNA(Sec)  (cytosol)
   Genes: serS

18. Selenocysteine synthase (SELCYSS), EC 2.9.1.1
   Selenophosphate + L-Seryl-tRNA(Sec) => H+ + Phosphate + L-Selenocysteinyl-tRNA(Sec)  (cytosol)
   Genes: selA

19. Threonyl-tRNA synthetase (THRTRS), EC 6.1.1.3
   ATP + L-Threonine + TRNA(Thr) => AMP + Diphosphate + L-Threonyl-tRNA(Thr)  (cytosol)
   Genes: thrS

20. Tryptophanyl-tRNA synthetase (TRPTRS), EC 6.1.1.2
   ATP + TRNA(Trp) + L-Tryptophan => AMP + Diphosphate + L-Tryptophanyl-tRNA(Trp)  (cytosol)
   Genes: trpS

21. Valyl-tRNA synthetase (VALTRS), EC 6.1.1.9
   ATP + TRNA(Val) + L-Valine => AMP + Diphosphate + L-Valyl-tRNA(Val)  (cytosol)
   Genes: valS

22. Tyrosyl-tRNA synthetase (TYRTRS), EC 6.1.1.1
   ATP + TRNA(Tyr) + L-Tyrosine => AMP + Diphosphate + L-Tyrosyl-tRNA(Tyr)  (cytosol)
   Genes: tyrS

Genes: alaS, argS, asnS, aspS, cysS, fmt, glnS, glyS, glyQ, hisS, ileS, leuS, lysS, metG, pheT, pheS, proS, selA, serS, thrS, trpS, valS, tyrS